Reaction: dTDP-3-dehydro-4,6-dideoxy-alpha-D-glucose + 5'-deoxyadenosine + A + NH4(+) + L-methionine = AH2 + dTDP-4-amino-4,6-dideoxy-alpha-D-glucose + S-adenosyl-L-methionine
Not balanced or not checked.
Compounds:
- dTDP-3-dehydro-4,6-dideoxy-alpha-D-glucose (MNXM1101297; chebi:76280), C16H22N2O14P2, charge -2, SMILES CC1=CN([C@H]2C[C@H](O)[C@@H](COP(=O)([O-])OP(=O)([O-])O[C@H]3O[C@H](C)CC(=O)[C@H]3O)O2)C(=O)NC1=O
- 5'-deoxyadenosine (MNXM1103313; chebi:17319), C10H13N5O3, charge 0, SMILES C[C@H]1O[C@@H](N2C=NC3=C2N=CN=C3N)[C@H](O)[C@@H]1O
- A (MNXM35; chebi:13193), H4*, charge 0, SMILES [H][*]([H])([H])[H]
- NH4(+) (MNXM729302; chebi:28938), H4N, charge 1, SMILES [H][N+]([H])([H])[H]
- L-methionine (MNXM738804; chebi:57844), C5H11NO2S, charge 0, SMILES CSCC[C@H]([NH3+])C(=O)[O-]
- AH2 (MNXM1105763; chebi:17499), H4*, charge 0, SMILES [H][*]([H])([H])[H]
- dTDP-4-amino-4,6-dideoxy-alpha-D-glucose (MNXM114266; chebi:68501), C16H26N3O14P2, charge -1, SMILES CC1=CN([C@H]2C[C@H](O)[C@@H](COP(=O)([O-])OP(=O)([O-])O[C@H]3O[C@H](C)[C@@H]([NH3+])[C@H](O)[C@H]3O)O2)C(=O)NC1=O
- S-adenosyl-L-methionine (MNXM1363767; chebi:59789), C15H23N6O5S, charge 1, SMILES C[S+](CC[C@H]([NH3+])C(=O)[O-])C[C@H]1O[C@@H](N2C=NC3=C2N=CN=C3N)[C@H](O)[C@@H]1O

The same reaction in each source database:
- Rhea: dTDP-4-amino-4,6-dideoxy-alpha-D-glucose + AH2 + S-adenosyl-L-methionine = dTDP-3-dehydro-4,6-dideoxy-alpha-D-glucose + 5'-deoxyadenosine + L-methionine + A + NH4(+) + H(+)

Names: dTDP-4-amino-4,6-dideoxy-D-glucose ammonia-lyase
EC numbers: 4.3.1.30 (dTDP-4-amino-4,6-dideoxy-D-glucose ammonia-lyase)
Source identifiers: Rhea 39647
MetaNetX MNXR167674
